tag-130, Protein TAG-130 (Caenorhabditis elegans)

Lipid-related gene in the LIPID MAPS Proteome Database (LMP008324). Gene ID 181125. UniProt Q9GYF0, H2L0H7, H2L0H8.

Synonyms: CELE_ZK721.1
GO function: cholesterol binding (IDA); RNA transmembrane transporter activity (IEA)
GO process: cholesterol import (IMP); dsRNA transport (IEA)
GO component: cytoplasmic vesicle (IDA); endosome (IDA); Golgi apparatus (IDA); integral component of membrane (IEA); lysosome (IDA); plasma membrane (IDA)
Domains: SID1_TM_fam